One subsystem of  (BioModels MODEL2408040003), a genome-scale metabolic model of an unnamed organism: 4 reactions and 2 genes.

- Octanoyl acyl carrier protein + Apoprotein -> acyl carrier protein + Protein_N6-(octanoyl)lysine in the mitochondria. lipoyltransferase (EC 2.3.1.181), encoded by LdBPK_363230.
- Protein_N6-(octanoyl)lysine + 2 Sulphur + 2 S Adenosyl L methionine -> Lipoamide + 2 L_Methionine + 2 Deoxyadenosine in the mitochondria. LIPOIC ACID SYNTHASE (EC 2.8.1.8), encoded by LdBPK_190350.
- Octanoyl acyl carrier protein + 2 Sulphur + 2 S Adenosyl L methionine -> 2 L_Methionine + 2 Deoxyadenosine + Lipoyl acyl carrier protein in the mitochondria. LIPOIC ACID SYNTHASE (EC 2.8.1.8), encoded by LdBPK_190350.
- Apoprotein + Lipoyl acyl carrier protein -> Lipoamide + acyl carrier protein in the mitochondria. lipoyltransferase (EC 2.3.1.181), encoded by LdBPK_363230.

Subsystem: *Lipoic acid metabolism